Organism: Saccharomyces cerevisiae S288C
EC: 3.6.1.5
Location: Golgi apparatus. Membrane; Single-pass membrane protein (Potential)
General function: Involved in hydrolase activity
Specific function: Catalyzes the hydrolysis of phosphoanhydride bonds of nucleoside tri- and di-phosphates. Has equal high activity toward ADP/ATP, GDP/GTP, and UDP/UTP and approximately 50% less toward CDP/CTP and thiamine pyrophosphate. Has no activity toward GMP. Required for Golgi glycosylation and cell wall integrity. Together with CDC55, required for adenovirus E4orf4 (early region 4 open reading frame 4) induced toxicity, the apyrase activity is not required for this function. Plays a role in sphingolipid synthesis

Reactions
water + Adenosine triphosphate => Adenosine monophosphate + phosphate + hydron
water + GTP => Guanosine monophosphate + phosphate + hydron
water + ADP => Adenosine monophosphate + phosphate + hydron
water + Guanosine diphosphate => Guanosine monophosphate + phosphate + hydron
Uridine 5'-diphosphate + water => phosphate + hydron + Uridine 5'-monophosphate

Pathways
Pyrimidine metabolism (PW002469); Purine metabolism (ec00230); Pyrimidine metabolism (ec00240)

Metabolites
Uridine 5'-monophosphate; Adenosine monophosphate; Adenosine triphosphate; Guanosine diphosphate; Guanosine monophosphate; Uridine 5'-diphosphate; Uridine triphosphate; GTP; hydron; water; phosphate; ADP

Gene Ontology
Function: hydrolase activity; catalytic activity

References
PMID 10409709, PMID 9169868, PMID 17322287, PMID 10954728, PMID 14562095, PMID 14562106, PMID 16227198, PMID 16702413, PMID 18407956

Protein: Golgi apyrase (YND1, YER005W, UniProt P40009); also called ATP-diphosphatase, ATP-diphosphohydrolase, Adenosine diphosphatase, ADPase, Golgi nucleoside diphosphatase, Yeast nucleoside diphosphatase 1